MNXR131202: reaction in the MetaNetX namespace

Reaction: diphosphate + D-Glutamyl-tRNA(Asp) + AMP = D-glutamate + ATP + tRNAasp
Not balanced or not checked.
EC numbers: 6.1.1

The same reaction in each source database:
- SABIO-RK 12294: ATP + D-Glutamate + tRNA(Asp) = Diphosphate + AMP + D-Glutamyl-tRNA(Asp)
